EC 1.8.4.16: thioredoxin:protein disulfide reductase (BRENDA)
Reaction: a [DsbD protein] carrying a disulfide bond + a [protein] with reduced L-cysteine residues = a [DsbD protein] with reduced L-cysteine residues + a [protein] carrying a disulfide bond
Class: Oxidoreductases > Acting on a sulfur group of donors > With a disulfide as acceptor
Synonyms: CcdA, dipZ, disulfide bond reductase, disulfide isomerase-like protein, DsbD, DsbDalpha, NmDsbD
MetaCyc pathways: cytochrome c biogenesis (system I type); cytochrome c biogenesis (system II type); periplasmic disulfide bond reduction

Smith, R.; Whitten, A.; Paxman, J.; Kahler, C.; Scanlon, M.; Heras, B. Production, biophysical characterization and initial crystallization studies of the N- and C-terminal domains of DsbD, an essential enzyme in Neisseria meningitidis (2018), Acta Crystallogr. Sect. F, 74, 31-38 .
Organisms: Neisseria meningitidis, Neisseria meningitidis NMB
Function: metabolism (the enzyme is a reductase that acts as an electron hub, translocating reducing equivalents from cytoplasmic thioredoxin to a number of periplasmic substrates involved in oxidative protein folding, cytochrome c maturation and oxidative stress defence) [Neisseria meningitidis]; physiological function (the enzyme is required for the survival Neisseria meningitides) [Neisseria meningitidis]
Localisation: membrane [Neisseria meningitidis]
Crystal structure: periplasmic domains n-DsbD and c-DsbD in both redox states, hanging drop vapor diffusion method, using 18-20% (w/v) PEG 6000, 0.1 M MES pH 6.4, 0.02 M ZnCl2 (for the oxidized state of n-DsbD), 2.5 M ammonium sulfate, 0.1 M Tris pH 9.1 (for the reduced state of n-DsbD), 5% (w/v) PEG 400, 1.7-2.2 M citrate/citric acid pH 7.0-7.8 (for the oxidized state of c-DsbD), or 0.2 M zinc acetate dihydrate, 0.1 M sodium cacodylate trihydrate pH 7.5, 18% (w/v) PEG 8000 (for the reduced state of c-DsbD) [Neisseria meningitidis]
Cloning: expressed in Escherichia coli BL21 (DE3) pLysS cells [Neisseria meningitidis]
Purification: HisTrap column chromatography and Superdex S-75 gel filtration [Neisseria meningitidis]
Names used: DsbD [Neisseria meningitidis]

Goulding, C.; Sawaya, M.; Parseghian, A.; Lim, V.; Eisenberg, D.; Missiakas, D. Thiol-disulfide exchange in an immunoglobulin-like fold Structure of the N-terminal domain of DsbD (2002), Biochemistry, 41, 6920-6927 .
Organisms: Escherichia coli
Protein: dsbD (P36655)
Natural substrates and products: [DsbC protein] carrying a disulfide bond + thioredoxin -> [DsbC protein] with reduced L-cysteine residues + thioredoxin disulfide; [DsbE protein] carrying a disulfide bond + thioredoxin -> [DsbE protein] with reduced L-cysteine residues + thioredoxin disulfide; [DsbG protein] carrying a disulfide bond + thioredoxin -> [DsbG protein] with reduced L-cysteine residues + thioredoxin disulfide
Substrates and products: the enzyme does not catalyze the reduction of the disulfide of the thioredoxin-like oxidant DsbA
Localisation: membrane
Subunits: x * 16073, calculated from amino acid sequence; x * 16073, mass spectrometry analysis
Crystal structure: using 25% (w/v) poly(ethylene glycol) 4000, 0.1 M sodium acetate, pH 4.6, and 0.2 M NH4SO4
Cloning: expressed in Escherichia coli DH5alpha cells
Purification: Mono-Q-Sepharose column chromatography
Names used: DsbD

Quinternet, M.; Tsan, P.; Selme, L.; Beaufils, C.; Jacob, C.; Boschi-Muller, S.; Averlant-Petit, M.; Branlant, G.; Cung, M. Solution structure and backbone dynamics of the cysteine 103 to serine mutant of the N-terminal domain of DsbD from Neisseria meningitides (2008), Biochemistry, 47, 12710-12720 .
Organisms: Neisseria meningitidis
Natural substrates and products: [protein DsbC] carrying a disulfide bond + thioredoxin -> [protein DsbC] with reduced L-cysteine residues + thioredoxin disulfide; [protein DsbE] carrying a disulfide bond + thioredoxin -> [protein DsbE] with reduced L-cysteine residues + thioredoxin disulfide; [protein DsbG] carrying a disulfide bond + thioredoxin -> [protein DsbG] with reduced L-cysteine residues + thioredoxin disulfide
Localisation: membrane
Variants: C103S (active site mutant)
Cloning: mutant C103S is expressed in Escherichia coli C41(DE3) cells
Purification: Q-Sepharose column chromatography, phenyl Sepharose column chromatography, and Econo-Pac 10 gel filtration
Names used: DsbD

Mavridou, D.; Stelzl, L.; Ferguson, S.; Redfield, C. 1H, 13C and 15N resonance assignments for the oxidized and reduced states of the N-terminal domain of DsbD from Escherichia coli (2012), Biomol. NMR Assign., 6, 163-167 .
Organisms: Escherichia coli
Natural substrates and products: a [protein] with reduced L-cysteine residues + thioredoxin disulfide -> a [protein] carrying a disulfide bond + thioredoxin (overall reaction)
Localisation: membrane
Cloning: expressed in Escherichia coli BL21(DE3) cells
Purification: Ni2+-chelating Sepharose column chromatography
Names used: DsbD

Katzen, F.; Beckwith, J. Transmembrane electron transfer by the membrane protein DsbD occurs via a disulfide bond cascade (2000), Cell, 103, 769-779 .
Organisms: Escherichia coli
Natural substrates and products: [DsbC protein] carrying a disulfide bond + thioredoxin -> [DsbC] with reduced L-cysteine residues + thioredoxin disulfide
Localisation: cytoplasmic membrane
Names used: DsbD

Missiakas, D.; Schwager, F.; Raina, S. Identification and charactcerization of a new disulfide isomerase-like protein (DsbD) in Escherichia coli (1995), EMBO J., 14, 3415-3424 .
Organisms: Escherichia coli
Natural substrates and products: a [protein] with reduced L-cysteine residues + thioredoxin disulfide -> a [protein] carrying a disulfide bond + thioredoxin (overall reaction)
Substrates and products: insulin + dithiothreitol -> reduced insulin + oxidized dithiothreitol
Function: malfunction (enzyme loss leads to hypersensitivity to dithiothreitol and benzylpenicillin); metabolism (the enzyme generates a reducing source in the periplasm, which is required for maintaining proper redox conditions); physiological function (the enzyme is essential for bacterial growth at temperatures above 42°C)
Expression: down-regulated (transcription of the enzyme gene is decreased at 50°C, but not completely turned off)
Localisation: membrane
Subunits: x * 53000, calculated from amino acid sequence
Cloning: expressed in Escherichia coli BL21(DE3) cells
Names used: disulfide isomerase-like protein; DsbD

Stewart, E.; Katzen, F.; Beckwith, J. Six conserved cysteines of the membrane protein DsbD are required for the transfer of electrons from the cytoplasm to the periplasm of Escherichia coli (1999), EMBO J., 18, 5963-5971 .
Organisms: Escherichia coli
Natural substrates and products: a [protein] with reduced L-cysteine residues + thioredoxin disulfide -> a [protein] carrying a disulfide bond + thioredoxin (overall reaction); [DsbC protein] carrying a disulfide bond + thioredoxin -> [DsbC protein] with reduced L-cysteine residues + thioredoxin disulfide
Localisation: cytoplasmic membrane
Variants: C122A (active site mutant); C128A (active site mutant); C13A (the mutant shows wild type activity); C182A (active site mutant); C301A (the mutant shows wild type activity); C304A (active site mutant); C480A/C483A (active site mutant)
Names used: DsbD

Katzen, F.; Deshmukh, M.; Daldal, F.; Beckwith, J. Evolutionary domain fusion expanded the substrate specificity of the transmembrane electron transporter DsbD (2002), EMBO J., 21, 3960-3969 .
Organisms: Escherichia coli, Rhodobacter capsulatus
Natural substrates and products: a [protein] with reduced L-cysteine residues + thioredoxin disulfide -> a [protein] carrying a disulfide bond + thioredoxin (overall reaction) [Escherichia coli, Rhodobacter capsulatus]; [CcmG protein] carrying a disulfide bond + thioredoxin -> [CcmG protein] with reduced L-cysteine residues + thioredoxin disulfide [Escherichia coli]; [DsbC protein] carrying a disulfide bond + thioredoxin -> [DsbC protein] with reduced L-cysteine residues + thioredoxin disulfide [Escherichia coli]; [DsbG protein] carrying a disulfide bond + thioredoxin -> [DsbG protein] with reduced L-cysteine residues + thioredoxin disulfide [Escherichia coli]; [HelX protein] carrying a disulfide bond + thioredoxin -> [HelX protein] with reduced L-cysteine residues + thioredoxin disulfide [Rhodobacter capsulatus]
Function: metabolism (the enzyme is involved only in cytochrome c biogenesis) [Rhodobacter capsulatus]; metabolism (the enzyme transfers reducing potential to periplasmic protein disulfide bond isomerases and to the cytochrome c thioreduction pathway) [Escherichia coli]
Localisation: cytoplasmic membrane [Escherichia coli, Rhodobacter capsulatus]
Names used: CcdA [Rhodobacter capsulatus]; DsbD [Escherichia coli]

Cho, S.; Porat, A.; Ye, J.; Beckwith, J. Redox-active cysteines of a membrane electron transporter DsbD show dual compartment accessibility (2007), EMBO J., 26, 3509-3520 .
Organisms: Escherichia coli
Natural substrates and products: a [protein] carrying a disulfide bond + thioredoxin-1 -> a [protein] with reduced L-cysteine residues + thioredoxin-1 disulfide (overall reaction)
Substrates and products: the enzyme is composed of three domains, each containing two redox-active cysteines. All six of these cysteines are required for enzyme activity. The N-terminal periplasmic domain DsbDalpha directly reduces DsbC. DsbDalpha is then itself reduced by the C-terminal periplasmic domain, DsbDgamma, a thioredoxin-like polypeptide. The resulting oxidized DsbDgamma is reduced by the membrane-embedded DsbDbeta domain that contains eight transmembrane segments. Electrons passed from cytoplasmic thioredoxin 1 restore DsbDbeta to the reduced form, thus allowing it to continue to transfer electrons to DsbDgamma
Localisation: membrane
Names used: DsbD

Hiniker, A.; Vertommen, D.; Bardwell, J.; Collet, J. Evidence for conformational changes within DsbD Possible role for membrane-embedded proline residues (2006), J. Bacteriol., 188, 7317-7320 .
Organisms: Escherichia coli
Natural substrates and products: a [protein] with reduced L-cysteine residues + thioredoxin disulfide -> a [protein] carrying a disulfide bond + thioredoxin (overall reaction)
Substrates and products: the enzyme transports electrons without using a metabolite or a cofactor
Localisation: cytoplasmic membrane
Variants: P162A (the mutation leads to less viability on copper and less susceptibility to air oxidation than wild type); P166A (the mutation leads to less viability on copper and less susceptibility to air oxidation than wild type); P284A (the mutation leads to less viability on copper and less susceptibility to air oxidation than wild type); P289A (the mutation leads to less viability on copper and less susceptibility to air oxidation than wild type)
Subunits: x * 59000, calculated from amino acid sequence
Names used: DsbD

Hemmis, C.; Berkmen, M.; Eser, M.; Schildbach, J. TrbB from conjugative plasmid F is a structurally distinct disulfide isomerase that requires DsbD for redox state maintenance (2011), J. Bacteriol., 193, 4588-4597 .
Organisms: Escherichia coli
Natural substrates and products: a [protein] carrying a disulfide bond + thioredoxin -> a [protein] with reduced L-cysteine residues + thioredoxin disulfide (overall reaction)
Substrates and products: the periplasmic protein TrbB relies on the enzyme from Escherichia coli for maintenance of its C-X-X-C redox active site motif which is responsible for its enzymatic activity
Function: metabolism (the enzyme accepts electrons from cytoplasmic thioredoxin and shuttles these electrons via a well-defined cascade through the membrane-spanning region and into the periplasm)
Localisation: cytoplasmic membrane
Cloning: expressed in Escherichia coli BL21(DE3) cells
Names used: DsbD

Kurokawa, Y.; Yanagi, H.; Yura, T. Overproduction of bacterial protein disulfide isomerase (DsbC) and its modulator (DsbD) markedly enhances periplasmic production of human nerve growth factor in Escherichia coli (2001), J. Biol. Chem., 276, 14393-14399 .
Organisms: Escherichia coli
Natural substrates and products: a [protein] carrying a disulfide bond + thioredoxin -> a [protein] with reduced L-cysteine residues + thioredoxin disulfide (overall reaction); [DsbC protein] carrying a disulfide bond + thioredoxin -> [DsbC protein] with reduced L-cysteine residues + thioredoxin disulfide
Function: physiological function (overproduction of the enzyme and protein disulfide isomerase DsbC markedly enhances periplasmic production of human nerve growth factor in Escherichia coli)
Localisation: membrane
Names used: dipZ; DsbD

Krupp, R.; Chan, C.; Missiakas, D. DsbD-catalyzed transport of electrons across the membrane of Escherichia coli (2001), J. Biol. Chem., 276, 3696-3701 .
Organisms: Escherichia coli
Natural substrates and products: a [protein] with reduced L-cysteine residues + thioredoxin disulfide -> a [protein] carrying a disulfide bond + thioredoxin (overall reaction); [DsbC protein] carrying a disulfide bond + thioredoxin -> [DsbC protein] with reduced L-cysteine residues + thioredoxin disulfide
Function: metabolism (the enzyme mediates electron transfer from the cytoplasm across the membrane)
Localisation: membrane
Variants: C103A (inactive); C103A/C109A (inactive); C163A (inactive); C163A/C285A (inactive); C285A (inactive)
Subunits: x * 56000, SDS-PAGE
Purification: Ni-NTA column chromatography
Names used: DsbD

Cho, S.; Beckwith, J. Two snapshots of electron transport across the membrane Insights into the structure and function of DsbD (2009), J. Biol. Chem., 284, 11416-11424 .
Organisms: Escherichia coli
Natural substrates and products: a [protein] with reduced L-cysteine residues + thioredoxin disulfide -> a [protein] carrying a disulfide bond + thioredoxin (overall reaction)
Localisation: cytoplasmic membrane
Names used: DsbD

Mavridou, D.; Stevens, J.; Goddard, A.; Willis, A.; Ferguson, S.; Redfield, C. Control of periplasmic interdomain thiol disulfide exchange in the transmembrane oxidoreductase DsbD (2009), J. Biol. Chem., 284, 3219-3226 .
Organisms: Escherichia coli
Natural substrates and products: a [protein] carrying a disulfide bond + thioredoxin -> a [protein] with reduced L-cysteine residues + thioredoxin disulfide (overall reaction)
Substrates and products: the enzyme includes three domains, each containing a pair of cysteine residues that perform a series of disulfide exchange reactions. In the first step, the transmembrane domain accepts electrons from thioredoxin in the cytoplasm; these are then transferred to the periplasmic C-terminal domain and finally to the N-terminal domain, which is also located in the periplasm
Localisation: cytoplasmic membrane
Variants: C103A (active site mutant); C464A (active site mutant)
Subunits: x * 49000, SDS-PAGE
Cloning: expressed in Escherichia coli BL21(DE3) cells
Purification: Strep-Tactin Sepharose column chromatography
Names used: DsbD

Smith, R.; Mohanty, B.; Mowlaboccus, S.; Paxman, J.; Williams, M.; Headey, S.; Wang, G.; Subedi, P.; Doak, B.; Kahler, C.; Scanlon, M.; Heras, B. Structural and biochemical insights into the disulfide reductase mechanism of DsbD, an essential enzyme for neisserial pathogens (2018), J. Biol. Chem., 293, 16559-16571 .
Organisms: Neisseria gonorrhoeae
Natural substrates and products: a [protein] with reduced L-cysteine residues + thioredoxin disulfide -> a [protein] carrying a disulfide bond + thioredoxin (overall reaction); [CcmG protein] carrying a disulfide bond + thioredoxin -> [CcmG protein] with reduced L-cysteine residues + thioredoxin disulfide; [DsbC protein] carrying a disulfide bond + thioredoxin -> [DsbC protein] with reduced L-cysteine residues + thioredoxin disulfide; [DsbG protein] carrying a disulfide bond + thioredoxin -> [DsbG protein] with reduced L-cysteine residues + thioredoxin disulfide
Substrates and products: CQQGFDGTQNSCK peptide containing amide-coupled tetraazacyclododecane-1,4,7,10-tetraacetic acid + GSSG -> ?; human insulin + reduced dithiothreitol -> ?
Function: physiological function (the enzyme is essential for survival of Neisseria gonorrhoeae)
Localisation: membrane
Crystal structure: oxidized (ox) and reduced (red) periplasmic domains c-DsbD and n-DsbD, using 8-20% (w/v) PEG 6000, 100 mM MES (pH 6.4), and 20 mM ZnCl2 for n-DsbDox, 2.5 M ammonium sulfate and 0.1 M Tris (pH 9.1) for n-DsbDred, 5% (w/v) PEG 400 and 1.7-2.2 M citrate/citric acid (pH 7.0-7.8) for c-DsbDox, and 0.2 M zinc acetate dehydrate, 0.1 M sodium cacodylate trihydrate (pH 7.5), and 18% (w/v) PEG 8000 for c-DsbDred
Names used: DsbD

Mavridou, D.; Stevens, J.; Ferguson, S.; Redfield, C. Active-site properties of the oxidized and reduced C-terminal domain of DsbD obtained by NMR spectroscopy (2007), J. Mol. Biol., 370, 643-658 .
Organisms: Escherichia coli
Localisation: cytoplasmic membrane
Variants: D455N/E468Q (in the double mutant of periplasmic C-terminal domain of the enzyme, the pK(a) value of Cys461 is lowered to 8.6, a value close to that expected for an unperturbed cysteine residue)
Names used: DsbD

Chung, J.; Chen, T.; Missiakas, D. Transfer of electrons across the cytoplasmic membrane by DsbD, a membrane protein involved in thiol-disulphide exchange and protein folding in the bacterial periplasm (2000), Mol. Microbiol., 35, 1099-1109 .
Organisms: Escherichia coli
Natural substrates and products: a [protein] carrying a disulfide bond + thioredoxin; comment, then products: overall reaction a [protein] with reduced L-cysteine residues + thioredoxin disulfide
Substrates and products: a [protein] carrying a disulfide bond + thioredoxin overall reaction; products: a [protein] with reduced L-cysteine residues + thioredoxin disulfide
Function: metabolism cytoplasmic electrons donated by thioredoxin are transferred into the periplasm via the enzyme
Localisation: cytoplasmic membrane
Variants: C103A inactive; C109A inactive; C163A inactive; C282A inactive; C464A inactive
Subunits: x * 60000, SDS-PAGE
Cloning: expressed in Escherichia coli BL21(DE3) cells Escherichia coli
Purification: Ni-NTA column chromatography and Mono-Q Sepharose column chromatography
Names used: DsbD

Gordon, E.; Page, M.; Willis, A.; Ferguson, S. Escherichia coli DipZ Anatomy of a transmembrane protein disulphide reductase in which three pairs of cysteine residues, one in each of three domains, contribute differentially to function (2000), Mol. Microbiol., 35, 1360-1374 .
Organisms: Escherichia coli
Protein: dsbD (P36655)
Substrates and products: the enzyme transfers reducing power from the cytoplasm to the periplasm so as to facilitate the formation of correct disulphide bonds and c-type cytochromes in the latter compartment
Localisation: cytoplasmic membrane
Variants: C103A/C109A (Echerichia coli expressing the C103A and C109A mutations is Cu2+ sensitive and shows no enzymatic activity); C163A/C282A (Echerichia coli expressing the C163A and C282A mutations is Cu2+ resistant); C163A/C285A (Echerichia coli expressing the C163A and C285A mutations is Cu2+ sensitive and shows no enzymatic activity); C282A/C285A (Echerichia coli expressing the C282A and C285A mutations is Cu2+ resistant); C461A/C464A (Echerichia coli expressing the C461A and C464A mutations is Cu2+ sensitive)
Cloning: expressed in Escherichia coli JCB606 cells
Purification: Ni-Sepharose column chromatography, HiTrap chelating column chromatography, and DEAE-Sepharose column chromatography
Names used: dipZ

Kumar, P.; Sannigrahi, S.; Scoullar, J.; Kahler, C.; Tzeng, Y. Characterization of DsbD in Neisseria meningitidis (2011), Mol. Microbiol., 79, 1557-1573 .
Organisms: Neisseria meningitidis, Neisseria meningitidis CDC 8201085
Function: malfunction (enzyme absence enhances the sensitivity of the dsbA1A2 mutant to oxidative stress) [Neisseria meningitidis]
Expression: up-regulated (the expression of the enzyme is induced by dithiothreitol through the MisR/S regulatory system) [Neisseria meningitidis]
Localisation: membrane [Neisseria meningitidis]
Cloning: expressed in Escherichia coli Top10 cells [Neisseria meningitidis]
Names used: DsbD [Neisseria meningitidis]

Katzen, F.; Beckwith, J. Role and location of the unusual redox-active cysteines in the hydrophobic domain of the transmembrane electron transporter DsbD (2003), Proc. Natl. Acad. Sci. USA, 100, 10471-10476 .
Organisms: Escherichia coli
Natural substrates and products: a [protein] carrying a disulfide bond + thioredoxin -> a [protein] with reduced L-cysteine residues + thioredoxin disulfide (overall reaction)
Substrates and products: electron transfer by the enzyme involves sequential reduction and oxidation of its three structural domains, in which reducing potential is transferred from cytoplasmic thioredoxin to the beta domain, then successively to gamma and alpha, and thence to periplasmic substrates. Formation of a disulfide bond between cysteines 163 and 285 of the beta domain is part of the mechanism of the transmembrane electron transfer by the enzyme
Localisation: membrane
Names used: DsbD

Goldstone, D.; Haebel, P.; Katzen, F.; Bader, M.; Bardwell, J.; Beckwith, J.; Metcalf, P. DsbC activation by the N-terminal domain of DsbD (2001), Proc. Natl. Acad. Sci. USA, 98, 9551-9556 .
Organisms: Escherichia coli
Natural substrates and products: a [protein] with reduced L-cysteine residues + thioredoxin disulfide -> a [protein] carrying a disulfide bond + thioredoxin (overall reaction); [DsbC protein] with reduced L-cysteine residues + thioredoxin disulfide -> [DsbC protein] carrying a disulfide bond + thioredoxin; [DsbG protein] with reduced L-cysteine residues + thioredoxin disulfide -> [DsbG protein] carrying a disulfide bond + thioredoxin
Function: metabolism (the enzyme is required to maintain the functional oxidation state of DsbC and DsbG)
Localisation: membrane
Variants: C103A (active site mutant)
Subunits: x * 18000, periplasmic domain DsbDalpha, SDS-PAGE
Molecular weight: 25000 Da (periplasmic domain DsbDalpha gel filtration)
Cloning: expressed in Escherichia coli DH5alpha cells
Purification: High Trap Ni-chelating column chromatography
Names used: DsbD; DsbDalpha (N-terminal enzyme fragment, periplasmic domain)

Smith, R.; Mohanty, B.; Williams, M.; Scanlon, M.; Heras, B. HN, N, Calpha and Cbeta assignments of the two periplasmic domains of Neisseria meningitidis DsbD (2017), Biomol. NMR Assign., 11, 181-186 .
Organisms: Neisseria meningitidis, Neisseria meningitidis NMB
Protein: dsbD (Q9JYM0) [Neisseria meningitidis, Neisseria meningitidis NMB]
Cofactors: thioredoxin [Neisseria meningitidis]
Function: 13Calpha and 13Cbeta chemical shift comparison of the two active site cysteine residues between n-NmDsbDOx and n-NmDsbDRed relative to the average BMRB shift values, overview [Neisseria meningitidis]; physiological function (NmDsbD is essential for viability. To initiate electron transport across the inner membrane, the disulfide bonded cysteine residues in t-DsbD are reduced by cytoplasmic thioredoxin. The transmebrane part, t-DsbD, in turn reduces the disulfide bond in c-DsbD, which then reduces n-DsbD. Lastly, n-DsbD transfers electrons to periplasmic substrates including the isomerases DsbC and DsbG, which reshuffle non-native disulfide bonds in multi-cysteine containing, as well as the reductases CcmG (DsbE), and CcmH which are involved in cytochrome c maturation) [Neisseria meningitidis]
Localisation: cytoplasm [Neisseria meningitidis]; two periplasmic domains of native NmDsbD in the oxidized (n-NmDsbDOx, c-NmDsbDOx) and reduced (n-NmDsbDRed, c-NmDsbDRed) forms [Neisseria meningitidis]
Variants: C103S (site-directed mutagenesis) [Neisseria meningitidis]
Subunits: DsbD is an integral membrane protein comprising two periplasmic domains, n-DsbD and c-DsbD, which flank a transmembrane region, t-DsbD. Two periplasmic domains of native cytoplasmic NmDsbD in the oxidized (n-NmDsbDOx, c-NmDsbDOx) and reduced (n-NmDsbDRed, c-NmDsbDRed) forms, structure analysis by NMR spectroscopy [Neisseria meningitidis]
Cloning: gene dsbD, recombinant individual expression of the C- and N-terminal domains of the enzyme with an N-terminal His6-tag followed by a tobacco etch virus (TEV) protease cleavage site in Escherichia coli strain BL21(DE3) pLysS [Neisseria meningitidis]
Purification: recombinant His6-tagged enzyme domains by nickel affinity chromatography and gel filtration [Neisseria meningitidis]
Names used: disulfide bond reductase [Neisseria meningitidis]; DsbD [Neisseria meningitidis]; NmDsbD [Neisseria meningitidis]